HIBCH (Homo sapiens): relations recorded in HumanCyc
The pairs below are inferred automatically from reactions and complexes. Any citations are for those, not for the pair itself.

HIBCH catalyses a step that precedes the step catalysed by AACS [PMID 8824301, 10843999, 12623130, 13457352]; ABHD14B [PMID 13457352, 31478652]; ACAA1 [PMID 6766863, 11330072, 13457352]; ACAA2 [PMID 13457352, 18371312]; ACAT1 [PMID 3709573, 5725512, 8824301, 13457352, 17371050]; ACAT2 [PMID 8824301, 13457352, 15733928]; ACLY [PMID 2295639, 8824301, 13457352, 22718913]; ACSBG1 [PMID 13457352]; ACSBG2 [PMID 8824301, 13457352, 16868315, 17762044]; ACSF3 [PMID 8824301, 13457352, 15469937, 17762044, 21846720]; ACSL1 [PMID 1531127, 8824301, 10548543, 13457352, 15292367]; ACSL3 [PMID 1531127, 8824301, 13457352, 15292367]; ACSL6 [PMID 13457352, 15655248]; ACSM1 [PMID 8824301, 10434065, 11470804, 12616642, 13457352]; ACSM3 [PMID 13457352]; ACSM4 [PMID 3705620, 5862532, 8824301, 10434065, 12616642, 13457352]; ACSM5 [PMID 3705620, 5862532, 8824301, 10434065, 12616642, 13457352]; ACSM6 [PMID 13457352]; ACSS1 [PMID 8824301, 13457352, 16788062, 17762044]; ACSS2 [PMID 8824301, 10843999, 12623130, 13457352]; ACSS3 [PMID 8824301, 13457352, 16788062, 17762044]; ALDH1B1 [PMID 13457352]; ALDH3A1 [PMID 6884990, 8824301, 12810727, 13457352]; ALDH3B1 [PMID 6884990, 8824301, 12810727, 13457352]; ALDH3B2 [PMID 6884990, 8824301, 12810727, 13457352].
HIBCH catalyses a step that precedes the step catalysed by CPT1A [PMID 44, 3955080, 7551818, 7977144, 8214594, 8491807 and 31 more]; CPT1B [PMID 44, 3955080, 7551818, 7977144, 8214594, 8491807 and 31 more]; CPT1C [PMID 44, 3955080, 7551818, 7977144, 8214594, 8491807 and 30 more]; CPT2 [PMID 44, 1528846, 3955080, 7551818, 7711730, 7977144 and 32 more]; DHTKD1 [PMID 2188967, 8824301, 9727038, 11752427, 13457352, 15946682 and 1 more]; HADHB [PMID 1550553, 7639525, 8824301, 13457352]; SCP2 [PMID 10706581, 13457352]; SLC27A2 [PMID 8824301, 10198260, 11591435, 13457352, 16357361, 16868315 and 3 more]; SLC27A4 [PMID 9, 2009, 8824301, 10518211, 12856180, 13457352 and 6 more]; SLC27A5 [PMID 8824301, 13457352, 16357361, 16868315, 17495600, 17901542].
HIBCH controls consumption of 3-hydroxy-2-methylpropanoyl-CoA(4-) [PMID 13457352]; 3-hydroxypropanoyl-CoA(4-) [PMID 8824301].
HIBCH controls production of 3-hydroxyisobutyrate [PMID 8824301, 13457352]; 3-hydroxypropionate [PMID 8824301].